Organism: Stenotrophomonas maltophilia (strain R551-3)

Member: 7-cyano-7-deazaguanine synthase, gene queC (Smal_3115), UniProt B4ST23, EC 6.3.4.20
  7-carboxy-7-carbaguanine + NH4(+) + 2 ATP => 7-cyano-7-carbaguanine + 2 AMP + 2 diphosphate + 2 H(+) [RHEA:27982]
  7-carboxy-7-carbaguanine + ATP + H(+) => 7-carboxyadenylyl-7-carbaguanine + diphosphate [RHEA:85175]
  7-carboxyadenylyl-7-carbaguanine + NH4(+) => 7-amido-7-carbaguanine + AMP + 2 H(+) [RHEA:85179]
  7-amido-7-carbaguanine + ATP => 7-iminomethyladenylyl-7-carbaguanine + diphosphate [RHEA:85183]
  7-iminomethyladenylyl-7-carbaguanine => 7-cyano-7-carbaguanine + AMP + H(+) [RHEA:85187]
  Cofactors: Zn(2+)
  Function: Catalyzes the ATP-dependent conversion of 7-carboxy-7-deazaguanine (CDG) to 7-cyano-7-deazaguanine (preQ(0)).
  Evidence for the pathway: by sequence model

Pathway: 7-cyano-7-deazaguanine biosynthesis (purine metabolism) in Stenotrophomonas maltophilia (strain R551-3).
